# C5 isoprenoid biosynthesis, mevalonate pathway
KEGG module M00095
Class: Pathway modules > Biosynthesis of terpenoids and polyketides > Terpenoid backbone biosynthesis

[Reaction steps]
1. Acetyl-CoA => Acetoacetyl-CoA. 2 Acetyl-CoA <=> CoA + Acetoacetyl-CoA (R00238, EC 2.3.1.16, 2.3.1.9); catalysed by acetyl-CoA C-acetyltransferase (ACAT, atoB, K00626). Genes: human ACAT1, ACAT2; budding yeast ERG10; Arabidopsis AACT1, ACAT2; E. coli atoB, yqeF.
2. Acetoacetyl-CoA + Acetyl-CoA => (S)-3-Hydroxy-3-methylglutaryl-CoA. (S)-3-Hydroxy-3-methylglutaryl-CoA + CoA <=> Acetyl-CoA + H2O + Acetoacetyl-CoA (R01978, EC 2.3.3.10); catalysed by hydroxymethylglutaryl-CoA synthase (HMGCS, K01641). Genes: human HMGCS1, HMGCS2; budding yeast ERG13; Arabidopsis HMGS.
3. (S)-3-Hydroxy-3-methylglutaryl-CoA => (R)-Mevalonate. (R)-Mevalonate + CoA + 2 NADP+ <=> (S)-3-Hydroxy-3-methylglutaryl-CoA + 2 NADPH + 2 H+ (R02082, EC 1.1.1.34); catalysed by hydroxymethylglutaryl-CoA reductase (NADPH) (HMGCR, K00021). Genes: human HMGCR; budding yeast HMG2, HMG1; Arabidopsis HMG1, HMG2.
4. (R)-Mevalonate => (R)-5-Phosphomevalonate. ATP + (R)-Mevalonate <=> ADP + (R)-5-Phosphomevalonate (R02245, EC 2.7.1.36); catalysed by mevalonate kinase (MVK, mvaK1, K00869). Genes: human MVK; budding yeast ERG12; Arabidopsis MK.
5. (R)-5-Phosphomevalonate => (R)-5-Diphosphomevalonate. ATP + (R)-5-Phosphomevalonate <=> ADP + (R)-5-Diphosphomevalonate (R03245, EC 2.7.4.2); catalysed by phosphomevalonate kinase (mvaK2, K00938), phosphomevalonate kinase (PMVK, K13273). Genes: human PMVK; budding yeast ERG8; Arabidopsis AT1G31910.
6. (R)-5-Diphosphomevalonate => Isopentenyl diphosphate. ATP + (R)-5-Diphosphomevalonate <=> ADP + Orthophosphate + Isopentenyl diphosphate + CO2 (R01121, EC 4.1.1.33); catalysed by diphosphomevalonate decarboxylase (MVD, mvaD, K01597). Genes: human MVD; budding yeast MVD1; Arabidopsis MVD1, AT3G54250.
7. Isopentenyl diphosphate => Dimethylallyl diphosphate. Isopentenyl diphosphate <=> Dimethylallyl diphosphate (R01123, EC 5.3.3.2); catalysed by isopentenyl-diphosphate Delta-isomerase (idi, IDI, K01823). Genes: human IDI1, IDI2; budding yeast IDI1; Arabidopsis IPP2, IPP1; E. coli idi.

[Required orthologs, block by block]
1. acetyl-CoA C-acetyltransferase (ACAT, atoB, K00626)
2. hydroxymethylglutaryl-CoA synthase (HMGCS, K01641)
3. hydroxymethylglutaryl-CoA reductase (NADPH) (HMGCR, K00021)
4. mevalonate kinase (MVK, mvaK1, K00869)
5. phosphomevalonate kinase (mvaK2, K00938) or phosphomevalonate kinase (PMVK, K13273)
6. diphosphomevalonate decarboxylase (MVD, mvaD, K01597)
7. isopentenyl-diphosphate Delta-isomerase (idi, IDI, K01823)

[Logical definition]
K00626 K01641 K00021 K00869 (K00938,K13273) K01597 K01823

[Organisms with the complete set]
  1098 genomes: Animals 676, Plants 162, Fungi 130, Bacteria 77, Archaea 45, Protists 8
  Including Homo sapiens (human), Mus musculus (house mouse), Drosophila melanogaster (fruit fly), Caenorhabditis elegans (nematode), Saccharomyces cerevisiae (budding yeast), Arabidopsis thaliana (thale cress)

[Pathways]
  Terpenoid backbone biosynthesis (map00900)
  Metabolic pathways (map01100)
  Biosynthesis of secondary metabolites (map01110)
